Organism: Homo sapiens
Source: HGNC, mainclass

Members (11):
- SAR1A, SAR1B, SEC13, SEC23A, SEC23B, SEC24A, SEC24B, SEC24C, SEC24D, SEC31A, SEC31B

Category: Coat protein complex II